MNXR168629: CO-methylating acetyl-CoA synthase

Reaction: Co(I)-[corrinoid Fe-S protein] (MNXM1090246) + acetyl-CoA (MNXM1104266) = methyl-Co(III)-[corrinoid Fe-S protein] (MNXM1090247) + CO (MNXM726637) + CoA (MNXM727276)
Not balanced or not checked.
Compounds:
- Co(I)-[corrinoid Fe-S protein] (MNXM1090246; rheaG:11110)
- acetyl-CoA (MNXM1104266; chebi:57288), C23H34N7O17P3S, charge -4, SMILES CC(=O)SCCNC(=O)CCNC(=O)[C@H](O)C(C)(C)COP(=O)([O-])OP(=O)([O-])OC[C@H]1O[C@@H](N2C=NC3=C2N=CN=C3N)[C@H](O)[C@@H]1OP(=O)([O-])[O-]
- methyl-Co(III)-[corrinoid Fe-S protein] (MNXM1090247; rheaG:11111)
- CO (MNXM726637; chebi:17245), CO, charge 0, SMILES [C-]#[O+]
- CoA (MNXM727276; chebi:57287), C21H32N7O16P3S, charge -4, SMILES CC(C)(COP(=O)([O-])OP(=O)([O-])OC[C@H]1O[C@@H](N2C=NC3=C2N=CN=C3N)[C@H](O)[C@@H]1OP(=O)([O-])[O-])[C@@H](O)C(=O)NCCC(=O)NCCS
EC numbers: 2.3.1.169 (CO-methylating acetyl-CoA synthase)

The same reaction in each source database:
- Rhea 45212: Co(I)-[corrinoid Fe-S protein] + acetyl-CoA + H(+) = methyl-Co(III)-[corrinoid Fe-S protein] + CO + CoA
